Reaction: DNA + 2',3'-Didehydro-3'-deoxythymidine-triphosphate <-> Diphosphate + DNA (SABIO-RK)

Homo sapiens: DNA-directed DNA polymerase (EC 2.7.7.7). Source: Structural determinants in human DNA polymerase gamma account for mitochondrial toxicity from nucleoside analogs (PMID 12742017).
  - DNA + 2',3'-Didehydro-3'-deoxythymidine-triphosphate => Diphosphate + DNA; recombinant; pH 7.5, 37 °C; Km(2',3'-Didehydro-3'-deoxythymidine-triphosphate) 5.5e-08 M, concentration(unknown compound) 0.00014 mg/ml, kcat 0.01667 s^-1, concentration(2',3'-Didehydro-3'-deoxythymidine-triphosphate) 1e-09 to 0.003 M
  - 2',3'-Didehydro-3'-deoxythymidine-triphosphate + DNA => DNA + Diphosphate
  - DNA + 2',3'-Didehydro-3'-deoxythymidine-triphosphate => Diphosphate + DNA
  - 2',3'-Didehydro-3'-deoxythymidine-triphosphate + DNA => Diphosphate + DNA
  - DNA + 2',3'-Didehydro-3'-deoxythymidine-triphosphate => DNA + Diphosphate